Membrane Lipid Metabolism in Klebsiella pneumoniae subsp. pneumoniae MGH 78578
Subsystem of iYL1228, a genome-scale metabolic model of Klebsiella pneumoniae subsp. pneumoniae MGH 78578. It holds 41 reactions and 16 genes.

1. Acyl-CoA dehydrogenase (octadecanoyl-CoA) (ACOAD8f)
   FAD + Stearoyl-CoA (n-C18:0CoA) ⇌ FADH2 + Trans-Octadec-2-enoyl-CoA  (cytosol)
   Genes: fadE [KPN_00235]

2. 3-hydroxyacyl-CoA dehydratase (3-hydroxyoctadecanoyl-CoA) (ECOAH8), EC 4.2.1.134, 4.2.1.17
   (S)-3-Hydroxyoctadecanoyl-CoA ⇌ H2O + Trans-Octadec-2-enoyl-CoA  (cytosol)
   Genes: fadB [KPN_04340] or yfcX [KPN_02723]

3. 3-hydroxyacyl-CoA dehydratase (3-hydroxybutanoyl-CoA) (ECOAH1), EC 4.2.1.150, 4.2.1.17, 4.2.1.55
   (S)-3-Hydroxybutanoyl-CoA ⇌ Crotonoyl-CoA + H2O  (cytosol)
   Genes: yfcX [KPN_02723] or fadB [KPN_04340]

4. Acyl-CoA dehydrogenase (butanoyl-CoA) (ACOAD1f), EC 1.3.99.3, 1.3.8.1, 1.3.99.-, 1.3.3.6, 1.3.8.7
   Butanoyl-CoA + FAD ⇌ Crotonoyl-CoA + FADH2  (cytosol)
   Genes: fadE [KPN_00235]

5. 3-hydroxyacyl-CoA dehydratase (3-hydroxyhexanoyl-CoA) (ECOAH2), EC 4.2.1.17, 4.2.1.74
   (S)-3-Hydroxyhexanoyl-CoA ⇌ H2O + Trans-Hex-2-enoyl-CoA  (cytosol)
   Genes: yfcX [KPN_02723] or fadB [KPN_04340]

6. Acyl-CoA dehydrogenase (hexanoyl-CoA) (ACOAD2f), EC 1.3.99.3
   FAD + Hexanoyl-CoA (n-C6:0CoA) ⇌ FADH2 + Trans-Hex-2-enoyl-CoA  (cytosol)
   Genes: fadE [KPN_00235]

7. 3-hydroxyacyl-CoA dehydratase (3-hydroxyoctanoyl-CoA) (ECOAH3), EC 4.2.1.17, 4.2.1.74
   (S)-3-Hydroxyoctanoyl-CoA ⇌ H2O + Trans-Oct-2-enoyl-CoA  (cytosol)
   Genes: yfcX [KPN_02723] or fadB [KPN_04340]

8. Acyl-CoA dehydrogenase (octanoyl-CoA) (ACOAD3f), EC 1.3.99.3, 1.3.99.-, 1.3.3.6, 1.3.8.8, 1.3.8.7
   FAD + Octanoyl-CoA (n-C8:0CoA) ⇌ FADH2 + Trans-Oct-2-enoyl-CoA  (cytosol)
   Genes: fadE [KPN_00235]

9. 3-hydroxyacyl-CoA dehydratase (3-hydroxydecanoyl-CoA) (ECOAH4), EC 4.2.1.17, 4.2.1.74
   (S)-3-Hydroxydecanoyl-CoA ⇌ Trans-Dec-2-enoyl-CoA + H2O  (cytosol)
   Genes: fadB [KPN_04340] or yfcX [KPN_02723]

10. Acyl-CoA dehydrogenase (decanoyl-CoA) (ACOAD4f), EC 1.3.99.3
   Decanoyl-CoA (n-C10:0CoA) + FAD ⇌ Trans-Dec-2-enoyl-CoA + FADH2  (cytosol)
   Genes: fadE [KPN_00235]

11. 3-hydroxyacyl-CoA dehydratase (3-hydroxydodecanoyl-CoA) (ECOAH5), EC 4.2.1.17, 4.2.1.74
   (S)-3-Hydroxydodecanoyl-CoA ⇌ Trans-Dodec-2-enoyl-CoA + H2O  (cytosol)
   Genes: fadB [KPN_04340] or yfcX [KPN_02723]

12. Acyl-CoA dehydrogenase (dodecanoyl-CoA) (ACOAD5f), EC 1.3.99.3, 1.3.99.-, 1.3.3.6, 1.3.8.8, 1.3.8.7
   Dodecanoyl-CoA (n-C12:0CoA) + FAD ⇌ Trans-Dodec-2-enoyl-CoA + FADH2  (cytosol)
   Genes: fadE [KPN_00235]

13. 3-hydroxyacyl-CoA dehydratase (3-hydroxytetradecanoyl-CoA) (ECOAH6), EC 4.2.1.17, 4.2.1.74
   (S)-3-Hydroxytetradecanoyl-CoA ⇌ H2O + Trans-Tetradec-2-enoyl-CoA  (cytosol)
   Genes: fadB [KPN_04340] or yfcX [KPN_02723]

14. Acyl-CoA dehydrogenase (tetradecanoyl-CoA) (ACOAD6f), EC 1.3.99.3, 1.3.8.9, 1.3.99.-, 1.3.3.6, 1.3.8.8, 1.3.8.7
   FAD + Tetradecanoyl-CoA (n-C14:0CoA) ⇌ FADH2 + Trans-Tetradec-2-enoyl-CoA  (cytosol)
   Genes: fadE [KPN_00235]

15. 3-hydroxyacyl-CoA dehydratase (3-hydroxyhexadecanoyl-CoA) (ECOAH7), EC 4.2.1.17, 4.2.1.74
   (S)-3-Hydroxyhexadecanoyl-CoA ⇌ H2O + Trans-Hexadec-2-enoyl-CoA  (cytosol)
   Genes: fadB [KPN_04340] or yfcX [KPN_02723]

16. Acyl-CoA dehydrogenase (hexadecanoyl-CoA) (ACOAD7f), EC 1.3.99.3, 1.3.8.9, 1.3.99.-, 1.3.3.6, 1.3.8.8, 1.3.8.7
   FAD + Palmitoyl-CoA (n-C16:0CoA) ⇌ FADH2 + Trans-Hexadec-2-enoyl-CoA  (cytosol)
   Genes: fadE [KPN_00235]

17. 3-hydroxyacyl-CoA dehydrogenase (acetoacetyl-CoA) (HACD1i), EC 1.1.1.35
   (S)-3-Hydroxybutanoyl-CoA + NAD+ → Acetoacetyl-CoA + H+ + NADH  (cytosol)
   Genes: yfcX [KPN_02723] or fadB [KPN_04340]

18. 3-ketoacyl-CoA thiolase (KAT1), EC 2.3.1.9
   Acetoacetyl-CoA + CoA → 2 Acetyl-CoA  (cytosol)
   Genes: yfcY [KPN_02724] or fadA [KPN_04339]

19. Acetyl-CoA ACP transacylase (ACOATA), EC 2.3.1.180, 2.3.1.85, 2.3.1.86, 2.3.1.179, 2.3.1.-, 2.3.1.38, 2.3.1.41
   Acyl carrier protein + Acetyl-CoA ⇌ Acetyl-ACP + CoA  (cytosol)
   Genes: acpP [KPN_01092] and fabH [KPN_01089]

20. Beta-ketoacyl-ACP synthase (KAS14), EC 2.3.1.180, 2.3.1.85, 2.3.1.86, 2.3.1.179, 2.3.1.-, 2.3.1.41
   Acetyl-ACP + H+ + Malonyl-[acyl-carrier protein] → Acyl carrier protein + Acetoacetyl-ACP + CO2  (cytosol)
   Genes: fabF [KPN_01093] or fabB [KPN_02713]

21. Malonyl-CoA-ACP transacylase (MCOATA), EC 2.3.1.85, 2.3.1.86, 2.3.1.0, 2.3.1.39, 2.3.1.-
   Acyl carrier protein + Malonyl CoA C24H33N7O19P3S ⇌ CoA + Malonyl-[acyl-carrier protein]  (cytosol)
   Genes: acpP [KPN_01092] and fabD [KPN_01090]

22. Beta-ketoacyl-ACP synthase (2) (KAS15), EC 2.3.1.180
   Acetyl-CoA + H+ + Malonyl-[acyl-carrier protein] → Acetoacetyl-ACP + CO2 + CoA  (cytosol)
   Genes: fabH [KPN_01089]

23. Malonyl-ACP decarboxylase (MACPD), EC 4.1.1.87
   H+ + Malonyl-[acyl-carrier protein] → Acetyl-ACP + CO2  (cytosol)
   Genes: fabB [KPN_02713] or (KPN_01561 and KPN_01560)

24. Acetyl-CoA carboxylase (ACCOAC), EC 6.4.1.2
   Acetyl-CoA + ATP C10H12N5O13P3 + Bicarbonate → ADP C10H12N5O10P2 + H+ + Malonyl CoA C24H33N7O19P3S + Phosphate  (cytosol)
   Genes: accD [KPN_02706] and accC [KPN_03665] and accA [KPN_00198] and accB [KPN_03664]

25. 3-hydroxyacyl-CoA dehydrogenase (3-oxohexanoyl-CoA) (HACD2i), EC 1.1.1.35, 1.1.1.211
   (S)-3-Hydroxyhexanoyl-CoA + NAD+ → 3-Oxohexanoyl-CoA + H+ + NADH  (cytosol)
   Genes: yfcX [KPN_02723] or fadB [KPN_04340]

26. 3-ketoacyl-CoA thiolase (ACACT11)
   3-Oxohexanoyl-CoA + CoA → Acetyl-CoA + Butanoyl-CoA  (cytosol)
   Genes: fadA [KPN_04339] or yfcY [KPN_02724]

27. 3-hydroxyacyl-CoA dehydrogenase (3-oxooctanoyl-CoA) (HACD3i), EC 1.1.1.35, 1.1.1.211
   (S)-3-Hydroxyoctanoyl-CoA + NAD+ → 3-Oxooctanoyl-CoA + H+ + NADH  (cytosol)
   Genes: fadB [KPN_04340] or yfcX [KPN_02723]

28. 3-ketoacyl-CoA thiolase (ACACT8)
   3-Oxooctanoyl-CoA + CoA → Acetyl-CoA + Hexanoyl-CoA (n-C6:0CoA)  (cytosol)
   Genes: fadA [KPN_04339] or yfcY [KPN_02724]

29. 3-hydroxyacyl-CoA dehydrogenase (3-oxodecanoyl-CoA) (HACD4i), EC 1.1.1.35, 1.1.1.211
   (S)-3-Hydroxydecanoyl-CoA + NAD+ → 3-Oxodecanoyl-CoA + H+ + NADH  (cytosol)
   Genes: fadB [KPN_04340] or yfcX [KPN_02723]

30. 3-ketoacyl-CoA thiolase (ACACT13)
   3-Oxodecanoyl-CoA + CoA → Acetyl-CoA + Octanoyl-CoA (n-C8:0CoA)  (cytosol)
   Genes: yfcY [KPN_02724] or fadA [KPN_04339]

31. 3-hydroxyacyl-CoA dehydrogenase (3-oxododecanoyl-CoA) (HACD5i), EC 1.1.1.35, 1.1.1.211
   (S)-3-Hydroxydodecanoyl-CoA + NAD+ → 3-Oxododecanoyl-CoA + H+ + NADH  (cytosol)
   Genes: fadB [KPN_04340] or yfcX [KPN_02723]

32. 3-ketoacyl-CoA thiolase (ACACT10)
   3-Oxododecanoyl-CoA + CoA → Acetyl-CoA + Decanoyl-CoA (n-C10:0CoA)  (cytosol)
   Genes: fadA [KPN_04339] or yfcY [KPN_02724]

33. 3-hydroxyacyl-CoA dehydrogenase (3-oxotetradecanoyl-CoA) (HACD6i), EC 1.1.1.35, 1.1.1.211
   (S)-3-Hydroxytetradecanoyl-CoA + NAD+ → 3-Oxotetradecanoyl-CoA + H+ + NADH  (cytosol)
   Genes: fadB [KPN_04340] or yfcX [KPN_02723]

34. 3-ketoacyl-CoA thiolase (ACACT9)
   3-Oxotetradecanoyl-CoA + CoA → Acetyl-CoA + Dodecanoyl-CoA (n-C12:0CoA)  (cytosol)
   Genes: yfcY [KPN_02724] or fadA [KPN_04339]

35. 3-hydroxyacyl-CoA dehydrogenase (3-oxohexadecanoyl-CoA) (HACD7i), EC 1.1.1.35, 1.1.1.211
   (S)-3-Hydroxyhexadecanoyl-CoA + NAD+ → 3-Oxohexadecanoyl-CoA + H+ + NADH  (cytosol)
   Genes: yfcX [KPN_02723] or fadB [KPN_04340]

36. 3-ketoacyl-CoA thiolase (ACACT12)
   3-Oxohexadecanoyl-CoA + CoA → Acetyl-CoA + Tetradecanoyl-CoA (n-C14:0CoA)  (cytosol)
   Genes: yfcY [KPN_02724] or fadA [KPN_04339]

37. 3-hydroxyacyl-CoA dehydrogenase (3-oxooctadecanoyl-CoA) (HACD8i), EC 1.1.1.35
   (S)-3-Hydroxyoctadecanoyl-CoA + NAD+ → 3-Oxooctadecanoyl-CoA + H+ + NADH  (cytosol)
   Genes: fadB [KPN_04340] or yfcX [KPN_02723]

38. Acetyl-CoA acyltransferase (hexadecanoyl-CoA), (r) (ACACT8r)
   3-Oxooctadecanoyl-CoA + CoA → Acetyl-CoA + Palmitoyl-CoA (n-C16:0CoA)  (cytosol)
   Genes: fadA [KPN_04339] or yfcY [KPN_02724]

39. 3-cis-2-trans-enoyl-CoA isomerase (CTECOAI7), EC 5.3.3.8
   Hexadecenoyl-CoA (n-C16:1CoA) → Trans-Hexadec-2-enoyl-CoA  (cytosol)
   Genes: fadB [KPN_04340]

40. 3-cis-2-trans-enoyl-CoA isomerase (CTECOAI8), EC 5.3.3.8
   Octadecenoyl-CoA (n-C18:1CoA) → Trans-Octadec-2-enoyl-CoA  (cytosol)
   Genes: fadB [KPN_04340]

41. 3-cis-2-trans-enoyl-CoA isomerase (CTECOAI6), EC 5.3.3.8
   Tetradecenoyl-CoA (n-C14:1CoA) → Trans-Tetradec-2-enoyl-CoA  (cytosol)
   Genes: fadB [KPN_04340]